Pathway figure: Cross Talk Between p53 and mTOR Pathways in Response to Physiological and Genotoxic Stresses
Paper: The Cross Talk Between p53 and mTOR Pathways in Response to Physiological and Genotoxic Stresses. Danrui Cui, et al. Front Cell Dev Biol. 2021;9:775507. PMC8638743, F1
Automatic matches of the figure's words to Homo sapiens gene names (unchecked): TSC2, PTEN, MTOR, RICTOR, DEPTOR, TSC1, RHEB, PDK1
Automatic matches of the figure's words to Mus musculus gene names (unchecked): Tsc2, Pten, Mtor, Rictor, Deptor, Hif1a, Tsc1, Rheb, Pdk1, ras

Caption: Regulation of the mTOR pathway. In mammalian cells, mTOR forms two complexes with distinctive structure and functions, namely mTORC1 and mTORC2. mTORC1 promotes cell growth and proliferation via phosphorylation of S6K and 4E-BP1. In contrast, mTORC2 regulates cell survival by phosphorylating Ser473 of AKT. mTORC1 responds to various signals, including nutrients, energy, growth factors, and oxygen levels. Upon negative feedback from mTORC1/S6K to IRS1/PI3K signaling, hyper-activated mTORC1 inhibits the activity of mTORC2. Various components of the mTOR pathway are directly transactivated by p53, including REDD1, LKB1, AMPKβ, TSC2, PTEN, Sestrin1/2, mTOR, Rictor, and DEPTOR (highlighted in red color in the figure).
